MNXR204371: reaction in the MetaNetX namespace

Reaction: hexanoyl-CoA (MNXM1103616) + (S)-carnitine (MNXM1105736) = O-hexanoyl-(R)-carnitine (MNXM56437) + CoA (MNXM727276)
Mass and charge balanced.
Compounds:
- hexanoyl-CoA (MNXM1103616; chebi:62620), C27H42N7O17P3S, charge -4, SMILES CCCCCC(=O)SCCNC(=O)CCNC(=O)[C@H](O)C(C)(C)COP(=O)([O-])OP(=O)([O-])OC[C@H]1O[C@@H](N2C=NC3=C2N=CN=C3N)[C@H](O)[C@@H]1OP(=O)([O-])[O-]
- (S)-carnitine (MNXM1105736; chebi:11060), C7H15NO3, charge 0, SMILES C[N+](C)(C)C[C@@H](O)CC(=O)[O-]
- O-hexanoyl-(R)-carnitine (MNXM56437; chebi:84834), C13H25NO4, charge 0, SMILES CCCCCC(=O)O[C@H](CC(=O)[O-])C[N+](C)(C)C
- CoA (MNXM727276; chebi:57287), C21H32N7O16P3S, charge -4, SMILES CC(C)(COP(=O)([O-])OP(=O)([O-])OC[C@H]1O[C@@H](N2C=NC3=C2N=CN=C3N)[C@H](O)[C@@H]1OP(=O)([O-])[O-])[C@@H](O)C(=O)NCCC(=O)NCCS

The same reaction in each source database:
- VMH C60CPT1: L-Carnitine + Hexanoyl-CoA (n-C6:0CoA) => Coenzyme A + hexanoyl carnitine
- VMH C6COAt: L-Carnitine + Hexanoyl-CoA (n-C6:0CoA) => Coenzyme A + hexanoyl carnitine
